Regulation of important signaling pathways by E3 ubiquitin ligases in CRC
Functional significance and therapeutic implication of ring-type E3 ligases in colorectal cancer. L Liu, et al. Oncogene. 2018 Jan 11;37(2):148-159. PMC5770599, Figure 3

Regulation of important signaling pathways by E3 ubiquitin ligases in CRC. β-TrCP mediates polyubiquitination and degradation of phosphorylated KRAS. Loss of β-TrCP causes accumulation of active KRAS and the activation of downstream MAPK and m-TOR signaling to promote CRC progression. MDM2/MDMX directly binds to p53, and it mediates p53 degradation in the ubiquitin–proteasome system to inhibit the p53 pathway in CRC. XIAP promotes ubiquitylation and degradation of a number of caspase proteins to inhibit the caspase-dependent apoptosis pathway in CRC development. APC-type E3 ligase CDH1 cooperates with SCF-type E3 ligase SKP2 in governing cell cycle progression in CRC. β-TrCP, β-transducin repeat-containing protein; CDH1, Cadherin 1; MAPK, mitogen-activated protein kinase; m-TOR, the mechanistic target of rapamycin; SKP2, S phase kinase-associated protein 2; XIAP, X-chromosome-linked IAP.

Text mining of the figure suggests these Homo sapiens genes: EGFR, APC, CDH1, KRAS, XIAP, SKP2, BRAF, MDM2, CDK1, CDK2, MTOR
